Subunit: CD160
Organism: Homo sapiens

Complexes listed under this subunit:
- CD160 x2 [PDB; PDB:6ngg, PDB:6ng9]